eupatorin
Homo sapiens, Comparative Toxicogenomics Database, MeSH C103110

Eupatorin results in decreased activity of protein:
- CYP2D6, CYP3A4 (PMID 21276781)
- CYP1B1 (PMID 21482471)
- CYP2C19 (PMID 21093571)

Eupatorin results in increased expression of mRNA:
- CYP1A1, CYP1B1 (PMID 19601638)

Eupatorin analog results in decreased activity of protein:
- CYP1A1 (PMID 21482471)

Interactions in context:
- CYP1A1 protein results in increased metabolism of eupatorin analog (PMID 21482471)
- CYP1A1 protein results in increased susceptibility to eupatorin (PMID 18454852)
- CYP1B1 protein results in increased metabolism of eupatorin analog (PMID 21482471)
